Data on one enzyme class from the literature (BRENDA) (part 3 of 3)
Reaction: sucrose + [(beta-D-Fruf-(2->1))n]-alpha-D-Glup = alpha-D-glucose + [(beta-D-Fruf-(2->1))n+1]-alpha-D-Glup
Natural substrates and products in Leuconostoc citreum CW28: sucrose + (2,1-beta-D-fructosyl)n -> alpha-D-glucose + (2,1-beta-D-fructosyl)n+1 [Ortiz-Soto 2004]; sucrose + [(2->1)-beta-D-fructosyl]n -> alpha-D-glucose + [(2->1)-beta-D-fructosyl]n+1 [Ni 2019, Xu 2019]
Substrates and products in Leuconostoc citreum CW28: sucrose + (2,1-beta-D-fructosyl)n -> alpha-D-glucose + (2,1-beta-D-fructosyl)n+1 (transferase activity; product: i.e. inulin, determination of inulin product chain length, overview) [Ortiz-Soto 2004]; sucrose + H2O -> alpha-D-glucose + beta-D-fructose (hydrolytic activity) [Ortiz-Soto 2004]; sucrose + sucrose -> alpha-D-glucose + inulin-type fructan [Ni 2019]; sucrose + sucrose -> alpha-D-glucose + inulin-type oligosaccharide + inulin [Xu 2019]
Natural substrates and products in Lactobacillus johnsonii NCC 533: sucrose + [(2->1)-beta-D-fructosyl]n -> glucose + [(2->1)-beta-D-fructosyl]n+1 [Pijning 2011]; sucrose + [(2->1)-beta-D-fructosyl]n -> alpha-D-glucose + [(2->1)-beta-D-fructosyl]n+1 [Ni 2019, Xu 2019]
Substrates and products in Lactobacillus johnsonii NCC 533: sucrose + H2O -> alpha-D-glucose + beta-D-fructose (hydrolytic activity, ratio of transglycosylation to hydrolysis activities is almost 1:1 at 37°C but increases about 26fold at 55°C) [Anwar 2008]; sucrose + sucrose -> [(beta-D-fructose-(2-1))n]-alpha-D-glucose + alpha-D-glucose (transglycosylation activity, ratio of transglycosylation to hydrolysis activities is almost 1:1 at 37°C but increases about 26fold at 55°C) [Anwar 2008]; sucrose + [(2->1)-beta-D-fructosyl]n -> glucose + [(2->1)-beta-D-fructosyl]n+1 (via first transfructosylation product 1-kestose, binding mode, overview, an inulin-type linkage is formed. Particular residues from the nonconserved 1B-1C loop determine product linkage type specificity in GH68 fructansucrases) [Pijning 2011]; sucrose + sucrose -> alpha-D-glucose + inulin-type fructan [Ni 2019]; sucrose + sucrose -> alpha-D-glucose + inulin-type oligosaccharide + inulin [Xu 2019]
Natural substrates and products in Aspergillus oryzae: sucrose + (2,1-beta-D-fructosyl)n -> alpha-D-glucose + (2,1-beta-D-fructosyl)n+1 (FTase possesses only transfructosylating activity, acts on sucrose by cleaving the beta-1,2 linkage and transferring the fructosyl group to an acceptor molecule such as sucrose and fructooligosaccharides, releasing D-glucose) [Maiorano 2008]
Molecular weight in Aspergillus oryzae: 116300 Da (estimated from SDS-PAGE) [Maiorano 2008]
pH optimum in Aspergillus oryzae: 6 [Maiorano 2008]
Temperature optimum in Aspergillus oryzae: 60 °C [Maiorano 2008]
pH stability in Aspergillus oryzae: 5-7 [Maiorano 2008]
Thermal stability in Aspergillus oryzae: 40 °C (the enzyme is stable up to 40°C) [Maiorano 2008]
Natural substrates and products in Salipaludibacillus agaradhaerens: sucrose + [(2->1)-beta-D-fructosyl]n -> alpha-D-glucose + [(2->1)-beta-D-fructosyl]n+1 [Ni 2019]
Substrates and products in Salipaludibacillus agaradhaerens: sucrose + sucrose -> alpha-D-glucose + inulin-type fructan [Ni 2019]
Metals and ions in Salipaludibacillus agaradhaerens: the enzyme is not affected by Ca2+ [Ni 2019]
Subunits in Salipaludibacillus agaradhaerens: x * 47300, calculated from amino acid sequence [Ni 2019]
pH range in Salipaludibacillus agaradhaerens: 6-10 (the enzyme is active between pH 6.0 and 10.0) [Ni 2019]
Temperature optimum in Salipaludibacillus agaradhaerens: 60 °C [Ni 2019]
Cloning in Salipaludibacillus agaradhaerens: expressed in Bacillus subtilis [Ni 2019]
Natural substrates and products in Bacillus sp. 217C-11: sucrose + [(2->1)-beta-D-fructosyl]n -> alpha-D-glucose + [(2->1)-beta-D-fructosyl]n+1 [Ni 2019]
Substrates and products in Bacillus sp. 217C-11: sucrose + sucrose -> alpha-D-glucose + inulin-type fructan [Ni 2019]
Subunits in Bacillus sp. 217C-11: x * 45000, calculated from amino acid sequence [Ni 2019]
pH optimum in Bacillus sp. 217C-11: 7-8 [Ni 2019]
Temperature optimum in Bacillus sp. 217C-11: 45-50 °C [Ni 2019]
Cloning in Bacillus sp. 217C-11: expressed in Escherichia coli and Bacillus subtilis [Ni 2019]
Natural substrates and products in Paenibacillus macerans EG-6: sucrose + [(beta-D-Fruf-(2-1))n]-alpha-D-Glup -> alpha-D-glucose + [(beta-D-Fruf-(2-1))n+1]-alpha-D-Glup [Kim 1998]; sucrose + (2,1-beta-D-fructosyl)n -> alpha-D-glucose + (2,1-beta-D-fructosyl)n+1 (FTase possesses only transfructosylating activity, acts on sucrose by cleaving the beta-1,2 linkage and transferring the fructosyl group to an acceptor molecule such as sucrose and fructooligosaccharides, releasing D-glucose) [Maiorano 2008]
Substrates and products in Paenibacillus macerans EG-6: sucrose + sucrose -> [(beta-D-Fruf-(2-1))5]-alpha-D-Glup + alpha-D-glucose (product: the enzyme selectively produces GF4 from sucose) [Kim 1998]; sucrose + [(beta-D-Fruf-(2-1))n]-alpha-D-Glup -> alpha-D-glucose + [(beta-D-Fruf-(2-1))n+1]-alpha-D-Glup (the enzyme selectively produces GF5 from sucose) [Kim 1998]
Natural substrates and products in Aspergillus japonicus: sucrose + (2,1-beta-D-fructosyl)n -> alpha-D-glucose + (2,1-beta-D-fructosyl)n+1 (FTase possesses only transfructosylating activity, acts on sucrose by cleaving the beta-1,2 linkage and transferring the fructosyl group to an acceptor molecule such as sucrose and fructooligosaccharides, releasing D-glucose) [Maiorano 2008]
Source tissue in Aspergillus japonicus: the highest enzyme production by both the strains is 3% (w/v) sucrose and 3% (w/v) peptone, or 3.5% (w/v) total sugars present in cane molasses and 1.5% (w/v) yeast powder [Dorta 2006]
Natural substrates and products in Aspergillus niger: sucrose + (2,1-beta-D-fructosyl)n -> alpha-D-glucose + (2,1-beta-D-fructosyl)n+1 (FTase possesses only transfructosylating activity, acts on sucrose by cleaving the beta-1,2 linkage and transferring the fructosyl group to an acceptor molecule such as sucrose and fructooligosaccharides, releasing D-glucose) [Maiorano 2008]
Source tissue in Aspergillus niger: the highest enzyme production by both the strains is 3% (w/v) sucrose and 3% (w/v) peptone, or 3.5% (w/v) total sugars present in cane molasses and 1.5% (w/v) yeast powder [Dorta 2006]
Natural substrates and products in Helianthus tuberosus: sucrose + [(beta-D-Fruf-(2-1))n]-alpha-D-Glup -> alpha-D-glucose + [(beta-D-Fruf-(2-1))n+1]-alpha-D-Glup [Edelman 1951]
Substrates and products in Helianthus tuberosus: sucrose + [(beta-D-Fruf-(2-1))n]-alpha-D-Glup -> alpha-D-glucose + [(beta-D-Fruf-(2-1))n+1]-alpha-D-Glup (fructoologosaccharides are synthesized from sucrose at the expense of fructose residues from inulin and related polysaccharides. Fructose residues are transferred from polysaccharide to sucrose molecules, forming a trisaccharide in the first instance. Further fructose residues might then be transferred to the trisaccharide, yielding a tetrasaccharide, and so on. No significant reaction with sucrose alone) [Edelman 1951]
Source tissue in Helianthus tuberosus: tuber [Edelman 1951]
pH optimum in Helianthus tuberosus: 6-6.5 (crude extract) [Edelman 1951]
Natural substrates and products in Limosilactobacillus reuteri TMW1.106: sucrose + [(2->1)-beta-D-fructosyl]n -> alpha-D-glucose + [(2->1)-beta-D-fructosyl]n+1 [Ni 2019, Xu 2019]
Substrates and products in Limosilactobacillus reuteri TMW1.106: sucrose + sucrose -> alpha-D-glucose + inulin-type fructan [Ni 2019]; sucrose + sucrose -> alpha-D-glucose + inulin-type oligosaccharide + inulin [Xu 2019]
Natural substrates and products in Streptomyces viridochromogenes DSM 40736: sucrose + [(2->1)-beta-D-fructosyl]n -> alpha-D-glucose + [(2->1)-beta-D-fructosyl]n+1 [Ni 2019, Frasch 2017]
Substrates and products in Streptomyces viridochromogenes DSM 40736: sucrose + sucrose -> alpha-D-glucose + inulin-type fructan [Ni 2019]; sucrose + sucrose -> alpha-D-glucose + inulin-type fructan polymer [Frasch 2017]
Natural substrates and products in Weissella confusa: sucrose + [(2->1)-beta-D-fructosyl]n -> alpha-D-glucose + [(2->1)-beta-D-fructosyl]n+1 [Ni 2019]
Substrates and products in Weissella confusa: sucrose + sucrose -> alpha-D-glucose + inulin-type fructan [Ni 2019]
Cloning in Weissella confusa: expressed in Escherichia coli and Bacillus subtilis [Ni 2019]
Natural substrates and products in Paenibacillus macerans EG-7: sucrose + [(beta-D-Fruf-(2-1))n]-alpha-D-Glup -> alpha-D-glucose + [(beta-D-Fruf-(2-1))n+1]-alpha-D-Glup [Park 1999]
Substrates and products in Paenibacillus macerans EG-7: sucrose + sucrose -> [(beta-D-Fruf-(2-1))5]-alpha-D-Glup + alpha-D-glucose (product: the enzyme selectively produces GF5 from sucose) [Park 1999]; sucrose + [(beta-D-Fruf-(2-1))n]-alpha-D-Glup -> alpha-D-glucose + [(beta-D-Fruf-(2-1))n+1]-alpha-D-Glup (the enzyme selectively produces GF5 from sucose) [Park 1999]
Natural substrates and products in Penicillium citrinum / Talaromyces purpureogenus: sucrose + (2,1-beta-D-fructosyl)n -> alpha-D-glucose + (2,1-beta-D-fructosyl)n+1 (FTase possesses only transfructosylating activity, acts on sucrose by cleaving the beta-1,2 linkage and transferring the fructosyl group to an acceptor molecule such as sucrose and fructooligosaccharides, releasing D-glucose) [Maiorano 2008]
Natural substrates and products in Thermothelomyces heterothallicus: sucrose + (2,1-beta-D-fructosyl)n -> alpha-D-glucose + (2,1-beta-D-fructosyl)n+1 (FTase possesses only transfructosylating activity, acts on sucrose by cleaving the beta-1,2 linkage and transferring the fructosyl group to an acceptor molecule such as sucrose and fructooligosaccharides, releasing D-glucose) [Maiorano 2008]
Natural substrates and products in Aureobasidium sp.: 3 sucrose + sucrose -> 3 alpha-D-glucose + (2,1-beta-D-fructosyl)n+1 [Salinas 2009]
Natural substrates and products in Aspergillus sydowii: sucrose + [(2->1)-beta-D-fructosyl]n -> alpha-D-glucose + [(2->1)-beta-D-fructosyl]n+1 [Ni 2019]
Substrates and products in Aspergillus sydowii: sucrose + sucrose -> alpha-D-glucose + inulin-type fructan [Ni 2019]
Natural substrates and products in Streptococcus mutans: sucrose + [(2->1)-beta-D-fructosyl]n -> alpha-D-glucose + [(2->1)-beta-D-fructosyl]n+1 [Ni 2019]
Substrates and products in Streptococcus mutans: sucrose + sucrose -> alpha-D-glucose + inulin-type fructan [Ni 2019]
Natural substrates and products in Aspergillus sydowii IAM 2544: sucrose + [(2->1)-beta-D-fructosyl]n -> alpha-D-glucose + [(2->1)-beta-D-fructosyl]n+1 [Ni 2019]
Substrates and products in Aspergillus sydowii IAM 2544: sucrose + sucrose -> alpha-D-glucose + inulin-type fructan [Ni 2019]
Natural substrates and products in Lactobacillus gasseri DSM 20243 / Streptococcus mutans BHT / Streptococcus mutans JC-1 / Streptococcus mutans JC-2: sucrose + [(2->1)-beta-D-fructosyl]n -> alpha-D-glucose + [(2->1)-beta-D-fructosyl]n+1 [Ni 2019]
Substrates and products in Lactobacillus gasseri DSM 20243 / Streptococcus mutans BHT / Streptococcus mutans JC-1 / Streptococcus mutans JC-2: sucrose + sucrose -> alpha-D-glucose + inulin-type fructan [Ni 2019]
Natural substrates and products in Salipaludibacillus agaradhaerens WDG185: sucrose + [(2->1)-beta-D-fructosyl]n -> alpha-D-glucose + [(2->1)-beta-D-fructosyl]n+1 [Ni 2019]
Substrates and products in Salipaludibacillus agaradhaerens WDG185: sucrose + sucrose -> alpha-D-glucose + inulin-type fructan [Ni 2019]
Natural substrates and products in Weissella confusa MBFCNC-2(1): sucrose + [(2->1)-beta-D-fructosyl]n -> alpha-D-glucose + [(2->1)-beta-D-fructosyl]n+1 [Ni 2019]
Substrates and products in Weissella confusa MBFCNC-2(1): sucrose + sucrose -> alpha-D-glucose + inulin-type fructan [Ni 2019]
Substrates and products in Leuconostoc citreum CW2: sucrose + H2O -> alpha-D-glucose + beta-D-fructose [Del Moral 2008]
Natural substrates and products in Aspergillus japonicus JN19 / Aspergillus oryzae CRF 202 / Aureobasidium pullulans CFR77 / Aureobasidium pullulans KCCM12017 / Penicillium citrinum FERM P-15944: sucrose + (2,1-beta-D-fructosyl)n -> alpha-D-glucose + (2,1-beta-D-fructosyl)n+1 (FTase possesses only transfructosylating activity, acts on sucrose by cleaving the beta-1,2 linkage and transferring the fructosyl group to an acceptor molecule such as sucrose and fructooligosaccharides, releasing D-glucose) [Maiorano 2008]
Natural substrates and products in Lactobacillus mulieris UMB7800: sucrose + [(2->1)-beta-D-fructosyl]n -> glucose + [(2->1)-beta-D-fructosyl]n+1 [Zhang 2023]

Enzyme: EC 2.4.1.9: inulosucrase.
Protein in Leuconostoc citreum CW28: isolated from Pozol, a traditional lactic acid fermented beverage of Mayan origin produced from lime treated corn in the south of Mexico [Ortiz-Soto 2004]; islA (Q7X481) [Ni 2019]; studied in [Xu 2019]
Protein in Lactobacillus johnsonii NCC 533: inuJ (Q74K42) [Anwar 2008, Ni 2019, Xu 2019]; studied in [Pijning 2011]
Protein in Aspergillus oryzae: studied in [Maiorano 2008]
Names used in Aspergillus oryzae: fructosyltransferase [Maiorano 2008]; FTase [Maiorano 2008]
Protein in Salipaludibacillus agaradhaerens: A0A2D1CSM2 [Ni 2019]
Names used in Salipaludibacillus agaradhaerens: ISase [Ni 2019]
Protein in Bacillus sp. 217C-11: studied in [Ni 2019]
Names used in Bacillus sp. 217C-11: ISase [Ni 2019]
Protein in Paenibacillus macerans EG-6: EG-6 [Kim 1998]; studied in [Maiorano 2008]
Protein in Aspergillus japonicus: FCL 119T [Dorta 2006]; strains TIT-KJ, TIT 90076, and TIT90076 [Maiorano 2008]
Names used in Aspergillus japonicus: fructosyltransferase [Maiorano 2008]; FTase [Maiorano 2008]
Protein in Aspergillus niger: ATCC 20611 [Dorta 2006]; strains NRRL330 and IMI 303386 [Maiorano 2008]
Names used in Aspergillus niger: fructosyltransferase [Maiorano 2008]; FTase [Maiorano 2008]
Protein in Helianthus tuberosus: studied in [Edelman 1951]
Protein in Limosilactobacillus reuteri TMW1.106: studied in [Walter 2008]; inu (Q0VJC5) [Ni 2019, Xu 2019]
Protein in Streptomyces viridochromogenes DSM 40736: SSQG_06791 (D9X8L9) [Ni 2019]; studied in [Frasch 2017]
Protein in Weissella confusa: D2WS87 [Ni 2019]
Names used in Weissella confusa: ISase [Ni 2019]
Protein in Paenibacillus macerans EG-7: EG-7 [Park 1999]
Protein in Penicillium citrinum / Talaromyces purpureogenus: studied in [Maiorano 2008]
Names used in Penicillium citrinum / Talaromyces purpureogenus: fructosyltransferase [Maiorano 2008]; FTase [Maiorano 2008]
Protein in Thermothelomyces heterothallicus: strain ATCC 28811 [Maiorano 2008]
Names used in Thermothelomyces heterothallicus: fructosyltransferase [Maiorano 2008]; FTase [Maiorano 2008]
Protein in Aureobasidium sp.: strain ATCC 20524 [Salinas 2009]
Names used in Aureobasidium sp.: Ffase [Salinas 2009]; fructosyltransferase [Salinas 2009]
Protein in Aspergillus sydowii: sft (Q9P853) [Ni 2019]
Names used in Aspergillus sydowii: ISase [Ni 2019]
Protein in Streptococcus mutans: studied in [Ni 2019]
Names used in Streptococcus mutans: ISase [Ni 2019]
Protein in Aspergillus sydowii IAM 2544: sft (Q9P853) [Ni 2019]
Protein in Lactobacillus gasseri DSM 20243 / Streptococcus mutans BHT / Streptococcus mutans JC-1 / Streptococcus mutans JC-2: studied in [Ni 2019]
Protein in Salipaludibacillus agaradhaerens WDG185: A0A2D1CSM2 [Ni 2019]
Protein in Weissella confusa MBFCNC-2(1): D2WS87 [Ni 2019]
Protein in Leuconostoc citreum CW2: islA (Q7X481) (Enzyme is a multidomain fructosyltrasferase containing domains from glucosyltransferase) [Del Moral 2008]
Protein in Aspergillus japonicus JN19 / Aspergillus oryzae CRF 202 / Aureobasidium pullulans CFR77 / Aureobasidium pullulans KCCM12017 / Penicillium citrinum FERM P-15944: studied in [Maiorano 2008]
Protein in Lactobacillus mulieris UMB7800: studied in [Zhang 2023]
Protein in Aspergillus japonicus FCL 119T: FCL 119T [Dorta 2006]

References:
[Edelman 1951] Edelman, J.; Bacon, J.S.D. Transfructosidation in extracts of the tubers of Helianthus tuberosus L. (1951), Biochem. J., 49, 529-540.
[Park 1999] Park, J.P.; Bae, J.T.; Yun, J.W. Critical effect of ammonium ions on the enzymatic reaction of a novel transfructosylating enzyme for fructooligosaccharide production from sucrose (1999), Biotechnol. Lett., 21, 987-990.
[Kim 1998] Kim, B.W.; Choin, J.W.; Yun, J.W. Selective production of GF4-fructosylating enzyme (1998), Biotechnol. Lett., 20, 1031-1034.
[Ortiz-Soto 2004] Ortiz-Soto, M.E.; Olivares-Illana, V.; Lopez-Munguia, A. Biochemical properties of inulosucrase from Leuconostoc citreum CW28 used for inulin synthesis (2004), Biocatal. Biotransform., 22, 275-281.
[Dorta 2006] Dorta, C.; Cruz, R.; de Oliva-Neto, P.; Moura, D.J. Sugarcane molasses and yeast powder used in the fructooligosaccharides production by Aspergillus japonicus-FCL 119T and Aspergillus niger ATCC 20611 (2006), J. Ind. Microbiol. Biotechnol., 33, 1003-1009.
[Anwar 2008] Anwar, M.A.; Kralj, S.; van der Maarel, M.J.; Dijkhuizen, L. The probiotic Lactobacillus johnsonii NCC 533 produces high-molecular-mass inulin from sucrose by using an inulosucrase enzyme (2008), Appl. Environ. Microbiol., 74, 3426-3433.
[Del Moral 2008] Del Moral, S.; Olvera, C.; Rodriguez, M.E.; Munguia, A.L. Functional role of the additional domains in inulosucrase (IslA) from Leuconostoc citreum CW28 (2008), BMC Biochem., 9, 6-16.
[Walter 2008] Walter, J.; Schwab, C.; Loach, D.M.; Gaenzle, M.G.; Tannock, G.W. Glucosyltransferase A (GtfA) and inulosucrase (Inu) of Lactobacillus reuteri TMW1.106 contribute to cell aggregation, in vitro biofilm formation, and colonization of the mouse gastrointestinal tract (2008), Microbiology, 154, 72-80.
[Maiorano 2008] Maiorano, A.E.; Piccoli, R.M.; da Silva, E.S.; de Andrade Rodrigues, M.F. Microbial production of fructosyltransferases for synthesis of pre-biotics (2008), Biotechnol. Lett., 30, 1867-1877.
[Salinas 2009] Salinas, M.A.; Perotti, N.I. Production of fructosyltransferase by Aureobasidium sp. ATCC 20524 in batch and two-step batch cultures (2009), J. Ind. Microbiol. Biotechnol., 36, 39-43.
[Pijning 2011] Pijning, T.; Anwar, M.A.; Boeger, M.; Dobruchowska, J.M.; Leemhuis, H.; Kralj, S.; Dijkhuizen, L.; Dijkstra, B.W. Crystal structure of inulosucrase from Lactobacillus: insights into the substrate specificity and product specificity of GH68 fructansucrases (2011), J. Mol. Biol., 412, 80-93.
[Ni 2019] Ni, D.; Xu, W.; Zhu, Y.; Zhang, W.; Zhang, T.; Guang, C.; Mu, W. Inulin and its enzymatic production by inulosucrase Characteristics, structural features, molecular modifications and applications (2019), Biotechnol. Adv., 37, 306-318 .
[Xu 2019] Xu, W.; Ni, D.; Zhang, W.; Guang, C.; Zhang, T.; Mu, W. Recent advances in levansucrase and inulosucrase evolution, characteristics, and application (2019), Crit. Rev. Food Sci. Nutr., 59, 3630-3647 .
[Frasch 2017] Frasch, H.J.; Leeuwen, S.S.V.; Dijkhuizen, L. Molecular and biochemical characteristics of the inulosucrase HugO from Streptomyces viridochromogenes DSM40736 (Tue494) (2017), Microbiology, 163, 1030-1041 .
[Zhang 2023] Zhang, S.; Ni, D.; Xu, W.; Zhang, W.; Mu, W. Characterization of a processive inulosucrase from Lactobacillus mulieris for efficient biosynthesis of high-molecular-weight inulin (2023), Enzyme Microb. Technol., 164, 110186.